Cartoon depicts the role of MYBL2 and FoxM1 in glioma progression
Akt/FoxM1 signaling pathway-mediated upregulation of MYBL2 promotes progression of human glioma. Xue Zhang, et al. J Exp Clin Cancer Res. 2017;36:105. PMC5547476, F9

The cartoon depicts the role of MYBL2 and FoxM1 in glioma progression. MYBL2 and FoxM1 act downstream of Akt signaling pathway to regulate the cell proliferation and invasion. And the schematic diagram to illustrate Akt/FoxM1 as the proposed molecular mechanism by which activated FoxM1 up-regulates MYBL2 expression

Automatic matches of the figure's words to Homo sapiens gene names (unchecked): FOXM1, MYBL2, CDH1, CDH2, CDK2, CCND1, MMP2, BAX, PTEN
